RHEA:87955: silybin + ATP + H2O = silybin A 7-O-phosphate + AMP + phosphate + 2 H(+)

Left side:
- silybin [silibinin]: CHEBI:9144; formula C25H22O10, charge 0
- ATP [ATP(4−)]: CHEBI:30616; formula C10H12N5O13P3, charge -4; SMILES Nc1ncnc2c1ncn2[C@@H]1O[C@H](COP(=O)([O-])OP(=O)([O-])OP(=O)([O-])[O-])[C@@H](O)[C@H]1O
- H2O [water]: CHEBI:15377; formula H2O, charge 0; SMILES O
Right side:
- silybin A 7-O-phosphate [silybin A 7-O-phosphate(2−)]: CHEBI:747518; formula C25H21O13P, charge -2
- AMP [adenosine 5'-monophosphate(2−)]: CHEBI:456215; formula C10H12N5O7P, charge -2; SMILES Nc1ncnc2c1ncn2[C@@H]1O[C@H](COP(=O)([O-])[O-])[C@@H](O)[C@H]1O
- phosphate [hydrogenphosphate]: CHEBI:43474; formula HO4P, charge -2; SMILES O=P([O-])([O-])O
- 2 x H(+) [hydron]: CHEBI:15378; formula H, charge 1; SMILES [H+]
Status: approved, chemically balanced.
Comment: Published in: Hsu, C., Tsai, H.Y., Chen, S.D., Chang, C.F. and Su, N.W. Molecular insights into a promiscuous dikinase catalyzing monophosphorylation of structurally diverse natural polyphenols. ACS Catalysis 15 (2025) 13179–13191. DOI:10.1021/acscatal.5c03147

Literature: PMID:36084586
